Reaction class: C0-C6a:*-C1d:O0+O0-O6a+O6a
KEGG reaction class RC03017 (atom-type changes at the reaction centre, the different atoms and the matched atoms)

[Substrate-product pairs]
CO2 / Trichloroacetate

[Reactions]
Trichloroacetate <=> CO2 (R09158)

[Pathways]
Chloroalkane and chloroalkene degradation (rn00625)
Microbial metabolism in diverse environments (rn01120)
